Pig heart and lung xenotransplantation: Present status
Pig heart and lung xenotransplantation: Present status. Ryan Chaban, et al. J Heart Lung Transplant. ;41(8):1014-1022. PMC10124776, F1

Genetic modifications designed to address mechanisms of xenograft injury: Examples of genetic modifications designed to prevent known xenograft injury (top) include Gal a 1-3Gal and 2 other carbohydrates (triple knockout, TKO) and expression of human complement pathway regulatory proteins (hCPRPs) and coagulation pathway regulatory proteins, eg, thrombomodulin and endothelial protein C receptor (bottom). Absence of carbohydrate antigens and expression of human complement and coagulation pathway regulatory molecules reduce endothelial activation and injury.

Automatic matches of the figure's words to Homo sapiens gene names (unchecked): GAL, APC, CD47, SIRPA, HLA-E
